heart development enabled by lrp2a (D. rerio)
Organism: Danio rerio
Type: Gene Ontology causal activity model

Activities:
1. activity of lrp2a [mutant phenotype: PMID 33006316]
   is causally upstream of or within heart development [mutant phenotype: PMID 33006316]

Gene products: lrp2a